Organism: Homo sapiens

Regulation collected from pathway and interaction resources:
EXOC4 (Exocyst complex component 4) activates [this gene product] [HINT, IntAct, Wang; PMID 21241894, 33961781]
E2F4 (Transcription factor E2F4) regulates transcription of [this gene product] [HTRIdb; PMID 17531812]
Binding partners, no direction known: BLOC1S6 [HPRD, HuRI, IntAct, SPIKE; PMID 16189514, 32296183]; CCDC85B [HPRD, SPIKE; PMID 16189514]; EXOC2 [HINT, HPRD, Lit-BM-17, Wang; PMID 14525976, 33961781, 24056301]; EXOC5 [SPIKE, Wang; PMID 16713569]; HGS [HPRD, SPIKE; PMID 16189514, 16713569]; IKZF3 [HuRI, IntAct; PMID 25416956, 31515488, 32296183]; KRT15 [HPRD, SPIKE; PMID 16189514]; KRT18 [HPRD, SPIKE; PMID 16189514]; KRT19 [HPRD, HuRI, IntAct, SPIKE; PMID 16189514, 32296183]; KRT20 [HPRD, SPIKE; PMID 16189514]; KRT36 [HuRI, IntAct; PMID 32296183]; PCM1 [HPRD, SPIKE; PMID 16189514]; RALA [HINT, HPRD; PMID 11406615, 14525976]; RALB [HINT, Lit-BM-17; PMID 14525976, 33961781, 21241894, 24056301, 27173435]; TADA2A [HPRD, SPIKE; PMID 16189514]; USHBP1 [HPRD, HuRI, InnateDB, IntAct, SPIKE; PMID 16189514, 32296183, 16713569]; WASHC1 [HINT, HuRI, Lit-BM-17; PMID 24344185]

Intercellular roles and location: intracellular

Target: EXOC8
Identifier: Q8IYI6
Protein name: Exocyst complex component 8